EC 1.14.16.5: alkylglycerol monooxygenase (BRENDA) (part 2 of 2)
Reaction: 1-O-alkyl-sn-glycerol + tetrahydrobiopterin + O2 = 1-O-(1-hydroxyalkyl)-sn-glycerol + dihydrobiopterin + H2O

Specific activity:
- 0.029 µmol/min/mg; Rattus norvegicus [Pfleger 1967]

Function:
- physiological function (the enzyme has an anti-inflammatory action by switching off the platelet activating factor signal by irreversible degradation of its lyso form); Rattus norvegicus [Watschinger 2013]
- physiological function (the enzyme modulates macrophage macrophage platelet-activating factor production by regulating cellular lyso-platelet-activating factor levels); Mus musculus [Tokuoka 2013]

Expression:
- down-regulated (mRNA expression levels decrease with lipopolysaccharide treatments in mouse peritoneal macrophages and RAW264.7 cells); Mus musculus [Tokuoka 2013]

Localisation:
- endoplasmic reticulum; Homo sapiens [Watschinger 2010, Alrayes 2016]
- membrane; Rattus norvegicus [Watschinger 2009]
- membrane (bound to); Rattus norvegicus [Taguchi 1998]
- microsome; Rattus norvegicus, Cavia porcellus, Mus musculus, Oryctolagus cuniculus, Canis lupus familiaris, Mesocricetus auratus, Limax maximus, Meriones sp. [Soodsma 1972, Ishibashi 1983, Pfleger 1967, Snyder 1973, Ishibashi 1985, Rock 1976, Armarego 1996, Kurisu 1994, Taguchi 1994, Werner 2007, Watschinger 2009, Tokuoka 2013, Watschinger 2013]

Source tissue:
- wide tissue distribution, except female heart, with highest activities in liver, intestine, and cerebellum, overview; Rattus norvegicus [Werner 2007]
- brain; Rattus norvegicus [Werner 2007]
- cerebellum; Rattus norvegicus [Werner 2007]
- cerebral cortex; Rattus norvegicus [Werner 2007]
- heart; Rattus norvegicus [Werner 2007]
- kidney; Rattus norvegicus [Werner 2007]
- large intestine; Rattus norvegicus [Werner 2007]
- liver; Rattus norvegicus, Cavia porcellus, Mus musculus, Oryctolagus cuniculus, Canis lupus familiaris, Mesocricetus auratus, Limax maximus, Meriones sp. [Soodsma 1972, Ishibashi 1983, Pfleger 1967, Snyder 1973, Ishibashi 1985, Rock 1976, Armarego 1996, Kurisu 1994, Taguchi 1998, Taguchi 1997, Taguchi 1994, Werner 2007, Watschinger 2009, Watschinger 2013]
- lung; Rattus norvegicus [Werner 2007]
- macrophage; Mus musculus [Watschinger 2015]
- monocyte; Mus musculus [Watschinger 2015]
- ovary; Rattus norvegicus [Werner 2007]
- peritoneal macrophage; Mus musculus [Tokuoka 2013]
- RAW-264.7 cell; Mus musculus [Tokuoka 2013]
- RAW264.7 cell; Mus musculus [Watschinger 2015]
- skeletal muscle; Rattus norvegicus [Werner 2007]
- small intestine; Rattus norvegicus [Werner 2007]
- spleen; Rattus norvegicus [Werner 2007]
- stomach; Rattus norvegicus [Werner 2007]
- striatum; Rattus norvegicus [Werner 2007]
- testis; Rattus norvegicus [Werner 2007]

Variants:
- mutation of each of 8 conserved His residues (to alanine) which are all essential for activity; Homo sapiens [Watschinger 2010]
- C231A (the mutant enzyme activity is not significantly different from wild type); Homo sapiens [Watschinger 2012]
- C397A (the mutant enzyme activity is not significantly different from wild type); Homo sapiens [Watschinger 2012]
- D153A (the mutant enzyme activity is not significantly different from wild type); Homo sapiens [Watschinger 2012]
- D233A (inactive); Mus musculus [Tokuoka 2013]
- D384A (the mutant has significantly reduced, but clearly detectable, enzyme activity); Homo sapiens [Watschinger 2012]
- E137A (the mutation leads to an 18fold increase in the Michaelis-Menten constant for tetrahydrobiopterin. The mutant has an approximately 5fold lower affinity for iron); Homo sapiens [Watschinger 2012]
- E152A (the mutant has significantly reduced, but clearly detectable, enzyme activity); Homo sapiens [Watschinger 2012]
- E203A (the mutant has significantly reduced, but clearly detectable, enzyme activity); Homo sapiens [Watschinger 2012]
- E212A (the mutant has significantly reduced, but clearly detectable, enzyme activity); Homo sapiens [Watschinger 2012]
- E324K (the mutation is associated with an autosomal recessive microcephaly); Homo sapiens [Alrayes 2016]
- H189A (the mutant has significantly reduced, but clearly detectable, enzyme activity); Homo sapiens [Watschinger 2012]
- H220A (the mutant enzyme activity is not significantly different from wild type); Homo sapiens [Watschinger 2012]
- K234R (the mutation is associated with relapses in visceral leishmaniasis); Homo sapiens [Marquet 2017]
- Q146A (the mutant enzyme activity is not significantly different from wild type); Homo sapiens [Watschinger 2012]
- Q166A (the mutant has significantly reduced, but clearly detectable, enzyme activity); Homo sapiens [Watschinger 2012]
- Q191A (the mutant has significantly reduced, but clearly detectable, enzyme activity); Homo sapiens [Watschinger 2012]
- Q197A (the mutant has activity of less than 5% of that of the wild type); Homo sapiens [Watschinger 2012]
- Q197A (the mutant retains minimal activity); Mus musculus [Tokuoka 2013]
- R396A (the mutant has significantly reduced, but clearly detectable, enzyme activity); Homo sapiens [Watschinger 2012]
- R405X (the mutation is associated with relapses in visceral leishmaniasis); Homo sapiens [Marquet 2017]
- Y174A (the mutant has significantly reduced, but clearly detectable, enzyme activity); Homo sapiens [Watschinger 2012]
- Y230A (the mutant enzyme activity is not significantly different from wild type); Homo sapiens [Watschinger 2012]
- Y338A (the mutant has activity of less than 5% of that of the wild type); Homo sapiens [Watschinger 2012]

Subunits:
- x * 40500, SDS-PAGE; Rattus norvegicus, Caenorhabditis elegans, Danio rerio [Watschinger 2013]
- x * 45000, SDS-PAGE; Rattus norvegicus [Ishibashi 1985]
- x * 48000, SDS-PAGE; Mus musculus [Tokuoka 2013]
- x * 60000, SDS-PAGE; Homo sapiens [Watschinger 2012]

Molecular weight:
- 400000 Da (gel filtration); Rattus norvegicus [Ishibashi 1983, Ishibashi 1985]
- 40500 Da (x * 40500, SDS-PAGE); Rattus norvegicus, Caenorhabditis elegans, Danio rerio [Watschinger 2013]
- 45000 Da (x * 45000, SDS-PAGE); Rattus norvegicus [Ishibashi 1985]
- 48000 Da (x * 48000, SDS-PAGE); Mus musculus [Tokuoka 2013]
- 60000 Da (x * 60000, SDS-PAGE); Homo sapiens [Watschinger 2012]

pH optimum:
- 8.5; Rattus norvegicus [Ishibashi 1983]
- 8.5 (activity assay); Rattus norvegicus [Watschinger 2009]
- 8.5 (assay at); Rattus norvegicus [Werner 2007]
- 8.7 (formation of glyceryl ether products); Rattus norvegicus [Kosar-Hashemi 1993b]
- 9; Rattus norvegicus [Soodsma 1972]

pH range:
- 7.5-9.5 (pH 7.5: about 40% of maximal activity, pH 9.5: about 75% of maximal activity); Rattus norvegicus [Ishibashi 1983]

Temperature optimum:
- 37 °C (assay at); Rattus norvegicus [Werner 2007]

Storage:
- -20°C or -70°C, stable for many months; Rattus norvegicus [Taguchi 1998]

Cloning:
- expressed in Chinese hamster ovary cells; Rattus norvegicus [Watschinger 2013]
- expressed in CHO cell, expressed in Xenopus laevis oocyte, GFP fusion protein expressed in CHO cell, 6x myc tag version expressed in CHO-K1 cell; Homo sapiens [Watschinger 2010]
- expressed in CHO-K1 cells; Homo sapiens [Watschinger 2012]
- expressed in Escherichia coli BLR (DE3) cells; Pseudoalteromonas rubra [de Rond 2017]
- expressed in HEK-293 cells; Mus musculus [Tokuoka 2013]

Purification:
- 6-aminohexyl Sepharose column chromatography, diethylaminoethyl cellulose column chromatography, sucrose density centrifugation, and hexadecylglycerol affinity chromatography; Rattus norvegicus [Watschinger 2013]
- microsomes from rat liver are prepared; Rattus norvegicus [Watschinger 2009]
- partial; Rattus norvegicus [Ishibashi 1983]
- partial, 100fold purification of the native enzyme from liver microsomes; Rattus norvegicus [Werner 2007]

Names used:
- AGMO; Mus musculus, Homo sapiens [Tokuoka 2013, Marquet 2017, Alrayes 2016, Watschinger 2015]
- alkylglycerol mono-oxygenase; Homo sapiens [Watschinger 2012]
- alkylglycerol monooxygenase; Homo sapiens [Watschinger 2010]
- glyceryl ether monooxygenase; Rattus norvegicus, Mus musculus, Caenorhabditis elegans, Danio rerio [Werner 2007, Watschinger 2009, Tokuoka 2013, Watschinger 2013]
- PRUB680; Pseudoalteromonas rubra [de Rond 2017]

References:
[Soodsma 1972] Soodsma, J.F.; Piantadosi, C.; Snyder, F. Partial characterization of the alkylglycerol cleavage enzyme system of rat liver (1972), J. Biol. Chem., 247, 3923-3929.
[Ishibashi 1983] Ishibashi, T.; Imai, Y. Solubilization and partial characterization of alkylglycerol monooxygenase from rat liver microsomes (1983), Eur. J. Biochem., 132, 23-27.
[Pfleger 1967] Pfleger, R.C.; Piantadosi, C.; Snyder, F. The biocleavage of isomeric glyceryl ethers by soluble liver enzymes in a variety of species (1967), Biochim. Biophys. Acta, 144, 633-648.
[Snyder 1973] Snyder, F.; Malone, B.; Piantadosi, C. Tetrahydropteridine-dependent cleavage enzyme for O-alkyl lipids: substrate specificity (1973), Biochim. Biophys. Acta, 316, 259-265.
[Ishibashi 1985] Ishibashi, T.; Imai, Y. Affinity purification of alkylglycerol monooxygenase from rat liver microsomes by chimyl alcohol-Sepharose 4B column chromatography (1985), J. Lipid Res., 26, 393-395.
[Rock 1976] Rock, C.O.; Baker, R.C.; Fitzgerald, V.; Snyder, F. Stimulation of the microsomal alkylglycerol monooxygenase by catalase (1976), Biochim. Biophys. Acta, 450, 469-473.
[Armarego 1996] Armarego, W.L.F. Glyceryl-ether monooxygenase [EC 1.14.16.5] a mixed function oxidase requiring oxygen and a tetrahydropterin cofactor (1996), Pteridines, 7, 90.
[Kurisu 1994] Kurisu, T.; Taguchi, H.; Paal, B.; Yang, N.; Armarego, W.L.F. Glyceryl-ether monooxygenase [EC 1.14.16.5] Part VII. Effects of alkyl phosphocholines and acyl L-alpha-lyso-phosphatidylcholines detergents on enzyme activity (1994), Pteridines, 5, 95-101.
[Taguchi 1998] Taguchi, H.; Armarego, W.L.F. Glyceryl-ether monooxygenase [EC 1.14.16.5]. A microsomal enzyme of ether lipid metabolism (1998), Med. Res. Rev., 18, 43-89.
[Kosar-Hashemi 1993b] Kosar-Hashemi, B.; Armarego, W.L.F. A convenient spectrophotometric method for measuring the kinetic parameters of glyceryl-ether monooxygenase (EC 1.14.16.5) (1993), Biol. Chem. Hoppe-Seyler, 374, 9-25.
[Taguchi 1997] Taguchi, H.; Paal, B.; Armarego, W.L.F. Glyceryl-ether monooxygenase [EC 1.14.16.5]. Part IX. Stereospecificity of the oxygenase reaction (1997), J. Chem. Soc. Perkin Trans. I, 1997, 303-307.
[Taguchi 1994] Taguchi, H.; Kosar-Hashemi, B.; Paal, B.; Yang, N.; Armarego, W.L.F. Glyceryl-ether monooxygenase (EC 1.14.16.5), part VI.: nature of the glyceryl-ether lipid substrates in aqueous buffer (1994), Biol. Chem. Hoppe-Seyler, 375, 329-334.
[Werner 2007] Werner, E.R.; Hermetter, A.; Prast, H.; Golderer, G.; Werner-Felmayer, G. Widespread occurrence of glyceryl ether monooxygenase activity in rat tissues detected by a novel assay (2007), J. Lipid Res., 48, 1422-1427.
[Watschinger 2009] Watschinger, K.; Keller, M.A.; Hermetter, A.; Golderer, G.; Werner-Felmayer, G.; Werner, E.R. Glyceryl ether monooxygenase resembles aromatic amino acid hydroxylases in metal ion and tetrahydrobiopterin dependence (2009), Biol. Chem., 390, 3-10.
[Watschinger 2010] Watschinger, K.; Keller, M.A.; Golderer, G.; Hermann, M.; Maglione, M.; Sarg, B.; Lindner, H.H.; Hermetter, A.; Werner-Felmayer, G.; Konrat, R.; Hulo, N.; Werner, E.R. Identification of the gene encoding alkylglycerol monooxygenase defines a third class of tetrahydrobiopterin-dependent enzymes (2010), Proc. Natl. Acad. Sci. USA, 107, 13672-13677.
[Tokuoka 2013] Tokuoka, S.M.; Kita, Y.; Shindou, H.; Shimizu, T. Alkylglycerol monooxygenase as a potential modulator for PAF synthesis in macrophages (2013), Biochem. Biophys. Res. Commun., 436, 306-312.
[Watschinger 2012] Watschinger, K.; Fuchs, J.E.; Yarov-Yarovoy, V.; Keller, M.A.; Golderer, G.; Hermetter, A.; Werner-Felmayer, G.; Hulo, N.; Werner, E.R. Catalytic residues and a predicted structure of tetrahydrobiopterin-dependent alkylglycerol mono-oxygenase (2012), Biochem. J., 443, 279-286.
[Watschinger 2013] Watschinger, K.; Werner, E.R. Alkylglycerol monooxygenase (2013), IUBMB Life, 65, 366-372.
[Marquet 2017] Marquet, S.; Bucheton, B.; Reymond, C.; Argiro, L.; El-Safi, S.H.; Kheir, M.M.; Desvignes, J.P.; Beroud, C.; Mergani, A.; Hammad, A.; Dessein, A.J. Exome sequencing identifies two variants of the alkylglycerol monooxygenase gene as a cause of relapses in visceral leishmaniasis in children, in Sudan (2017), J. Infect. Dis., 216, 22-28 .
[Alrayes 2016] Alrayes, N.; Mohamoud, H.S.; Ahmed, S.; Almramhi, M.M.; Shuaib, T.M.; Wang, J.; Al-Aama, J.Y.; Everett, K.; Nasir, J.; Jelani, M. The alkylglycerol monooxygenase (AGMO) gene previously involved in autism also causes a novel syndromic form of primary microcephaly in a consanguineous Saudi family (2016), J. Neurol. Sci., 363, 240-244 .
[de Rond 2017] de Rond, T.; Stow, P.; Eigl, I.; Johnson, R.E.; Chan, L.J.G.; Goyal, G.; Baidoo, E.E.K.; Hillson, N.J.; Petzold, C.J.; Sarpong, R.; Keasling, J.D. Oxidative cyclization of prodigiosin by an alkylglycerol monooxygenase-like enzyme (2017), Nat. Chem. Biol., 13, 1155-1157 .
[Watschinger 2015] Watschinger, K.; Keller, M.A.; McNeill, E.; Alam, M.T.; Lai, S.; Sailer, S.; Rauch, V.; Patel, J.; Hermetter, A.; Golderer, G.; Geley, S.; Werner-Felmayer, G.; Plumb, R.S.; Astarita, G.; Ralser, M.; Channon, K.M.; Werner, E.R. Tetrahydrobiopterin and alkylglycerol monooxygenase substantially alter the murine macrophage lipidome (2015), Proc. Natl. Acad. Sci. USA, 112, 2431-2436 .